One subsystem of OptFlux repository model AraGEM, a genome-scale metabolic model of Arabidopsis thaliana: 5 reactions and 12 genes.

reaction | equation | compartment | EC | gene rule | PMID
omega-3 fatty acid desaturase, chloroplast (FAD7) (FADD) | 19-Oxotestosterone => Estradiol-17beta + Formate | cytosol | 1.14.14.1 | - | -
short-chain dehydrogenase/reductase (SDR) family protein | 11beta-Hydroxyandrost-4-ene-3,17-dione + NAD+ => Adrenosterone + NADH + H+_c | cytosol | 1.1.1.146 | HSD2 [AT3G47350] | -
omega-3 fatty acid desaturase, chloroplast (FAD7) (FADD) | 19-Oxoandrost-4-ene-3,17-dione + H+_c + Oxygen_c + NADPH => Estrone + Formate + NADP+ + H2O_c | cytosol | 1.14.14.1 | - | -
omega-3 fatty acid desaturase, chloroplast (FAD7) (FADD) | 3beta-Hydroxyandrost-5-en-17-one + H+_c + Oxygen_c + NADPH => 16alpha-Hydroxydehydroepiandrosterone + NADP+ + H2O_c | cytosol | 1.14.99.- | PDS3 [AT4G14210] | -
protein arginine N-methyltransferase family protein | 2-Hydroxyestradiol-17beta + S-Adenosyl-L-methionine => 2-Methoxyestradiol-17beta + S-Adenosyl-L-homocysteine | cytosol | 2.1.1.- | AT1G50000 or PRMT1A [AT2G19670] or DIM1A [AT2G47420] or AT3G13180 or PRMT6 [AT3G20020] or AT3G27180 or PRMT7 [AT4G16570] or PRMT11 [AT4G29510] or AT5G57300 or DIM1B [AT5G66360] | -

Subsystem: Androgen and estrogen metabolism